UDP-glucose:NAD+ 3-oxidoreductase
KEGG reaction R06594

## Equation
UDP-glucose + NAD+ <=> UDP-3-ketoglucose + NADH + H+

## Compounds
  NAD+ (C00003, C21H28N7O14P2)
  NADH (C00004, C21H29N7O14P2)
  UDP-glucose (C00029, C15H24N2O17P2)
  H+ (C00080, H)
  UDP-3-ketoglucose (C12210, C15H22N2O17P2)

## Substrate-product pairs
  NAD+ / NADH (RC00001)
  UDP-glucose / UDP-3-ketoglucose (RC00182)

## Pathways
  Neomycin, kanamycin and gentamicin biosynthesis (map00524)
  Biosynthesis of ansamycins (map01051)
  Biosynthesis of secondary metabolites (map01110)
  Biosynthesis of nucleotide sugars (map01250)

## Enzymes
  (EC 1.1.1.-)

## Orthologs
  oxidoreductase (rifL, asm44, K16015)
  dehydrogenase (kanC, K20571)

## Cross-references
  RHEA: 35758
